MNXR117416: reaction in the MetaNetX namespace

Reaction: a reduced two electron carrier (MNXM36) + 4-aminobenzoate (MNXM421) + O2 (MNXM735438) = 4-hydroxylaminobenzoate (MNXM6886) + Acceptor (MNXM8975) + H2O (WATER)
Not balanced or not checked.

The same reaction in each source database:
- MetaCyc RXN-12210: 4-aminobenzoate + dioxygen + a reduced two electron carrier => 4-hydroxylaminobenzoate + H2O + an oxidized electron carrier
